Compound: Pimeloyl-[acyl-carrier protein] methyl ester
KEGG compound C19846
Also called: Pimeloyl-[acp] methyl ester; Pimelyl-[acyl-carrier protein] methyl ester; Pimelyl-[acp] methyl ester

[Properties]
* Formula: C8H13O3SR

[Reactions]
* Pimeloyl-[acyl-carrier protein] methyl ester + H2O <=> Pimeloyl-[acyl-carrier protein] + Methanol (R09725, EC 3.1.1.85)
* Enoylpimeloyl-[acp] methyl ester + NADPH + H+ <=> Pimeloyl-[acyl-carrier protein] methyl ester + NADP+ (R10122, EC 1.3.1.10)

[Pathways]
* Biotin metabolism (map00780)
* Metabolic pathways (map01100)
* Biosynthesis of cofactors (map01240)

[Modules]
* Pimeloyl-ACP biosynthesis, BioC-BioH pathway, malonyl-ACP => pimeloyl-ACP (M00572)

[Cross-references]
* PubChem: 135626313
